EC 3.4.22.32: Stem bromelain (BRENDA) (part 4 of 4)
Reaction: broad specificity for cleavage of proteins, but strong preference for Z-Arg-Arg-/-NHMec amongst small molecule substrates

Protein in Ananas comosus AGB 772: P14518 (an unexplored French Guiana variety, collected in 1993) [Sao Paulo Barretto Miranda 2017]
Substrates and products in Ananas comosus AGB 772: casein + H2O -> ? [Sao Paulo Barretto Miranda 2017]

References:
[Sao Paulo Barretto Miranda 2017] Sao Paulo Barretto Miranda, I.K.; Fontes Suzart Miranda, A.; Souza, F.V.; Vannier-Santos, M.A.; Pirovani, C.P.; Pepe, I.M.; Rodowanski, I.J.; Ferreira, K.T.; Mendes Souza Vaz, L.; de Assis, S.A. The biochemical characterization, stabilization studies and the antiproliferative effect of bromelain against B16F10 murine melanoma cells (2017), Int. J. Food Sci. Nutr., 68, 442-454 .